MNXR121467: homomethionine N-monooxygenase

Reaction: CO2 (MNXM13) + an (E)-omega-(methylsulfanyl)alkanal oxime (MNXM163307) + 2 an oxidized flavin (MNXM729100) + 3 H2O (WATER) = an L-polyhomomethionine (MNXM164536) + 2 a reduced flavin (MNXM728238) + 2 O2 (MNXM735438)
Not balanced or not checked.
Compounds:
- CO2 (MNXM13; chebi:16526), CO2, charge 0, SMILES O=C=O
- an (E)-omega-(methylsulfanyl)alkanal oxime (MNXM163307; metacycM:CPD-19472), C4H9NOS*, charge 0, SMILES CS[*]CC/C=N/O
- an oxidized flavin (MNXM729100; chebi:60531), C12H8N4O2*, charge -1, SMILES [*]N1C2=CC(C)=C(C)C=C2N=C2C(=O)[N-]C(=O)N=C21
- H2O (WATER; mnx:WATER), H2O, charge 0, SMILES [H]O[H]
- an L-polyhomomethionine (MNXM164536; metacycM:N-homo-methionine), C5H11NO2S*, charge 0, SMILES CS[*]CC[C@H]([NH3+])C(=O)[O-]
- a reduced flavin (MNXM728238; chebi:62787), C12H11N4O2*, charge 0, SMILES [*]N1C2=CC(C)=C(C)C=C2NC2=C1NC(=O)NC2=O
- O2 (MNXM735438; chebi:15379), O2, charge 0, SMILES O=O
EC numbers: 1.14.14.42 (homomethionine N-monooxygenase)

The same reaction in each source database:
- MetaCyc RXN-18175: an L-polyhomomethionine + 2 dioxygen + 2 a reduced [NADPH-hemoprotein reductase] => an (E)-omega-(methylsulfanyl)alkanal oxime + 3 H2O + CO2 + 2 an oxidized [NADPH-hemoprotein reductase]
